A compound

[Properties]
- Formula: C20H24O7
- Exact mass: 376.1522
- Mol weight: 376.40

[Classification]
- Phytochemical compounds > Terpenoids > Sesquiterpenoids (C15) > Guaianolide

The compound described above: Euparotin
KEGG compound C09434

[Cross-references]
- CAS: 10191-01-2
- PubChem: 11625
- KNApSAcK: C00003272
- NIKKAJI: J16.370H
